Pyridoxine 5'-phosphate biosynthesis in Pseudomonas aeruginosa (strain LESB58)

Class: Cofactor biosynthesis

Sub-pathway: pyridoxine 5'-phosphate from D-erythrose 4-phosphate
Step 2 of 5: Erythronate-4-phosphate dehydrogenase, gene pdxB (PLES_38101), UniProt B7UVK4, EC 1.1.1.290
  4-phospho-D-erythronate + NAD(+) = (R)-3-hydroxy-2-oxo-4-phosphooxybutanoate + NADH + H(+) [RHEA:18829]
  Location: Cytoplasm
  Evidence for the pathway: by sequence model
Step 3 of 5: Phosphoserine aminotransferase, gene serC (PLES_19011), UniProt B7V9J9, EC 2.6.1.52
  O-phospho-L-serine + 2-oxoglutarate = 3-phosphooxypyruvate + L-glutamate [RHEA:14329]
  4-(phosphooxy)-L-threonine + 2-oxoglutarate = (R)-3-hydroxy-2-oxo-4-phosphooxybutanoate + L-glutamate [RHEA:16573]
  Cofactors: pyridoxal 5'-phosphate
  Location: Cytoplasm
  Evidence for the pathway: by sequence model
Step 5 of 5: Pyridoxine 5'-phosphate synthase, gene pdxJ (PLES_45701), UniProt B7UYW9, EC 2.6.99.2
  3-amino-2-oxopropyl phosphate + 1-deoxy-D-xylulose 5-phosphate = pyridoxine 5'-phosphate + phosphate + 2 H2O + H(+) [RHEA:15265]
  Location: Cytoplasm
  Function: Catalyzes the complicated ring closure reaction between the two acyclic compounds 1-deoxy-D-xylulose-5-phosphate (DXP) and 3-amino-2-oxopropyl phosphate (1-amino-acetone-3-phosphate or AAP) to form pyridoxine 5'-phosphate (PNP) and inorganic phosphate.
  Evidence for the pathway: by sequence model
